Caption: Cytoscape network analysis of select amino acid/peptide pathways in the serum when comparing Probiotic + Rice Bran and Probiotic. Cytoscape visualization of amino acid/peptide metabolites in serum metabolic pathways associated with anti-diarrheal activity across Pro+RB and Pro. For each metabolite, node diameter is proportional to the magnitude of the fold difference in Pro+RB compared to Pro. Node color indicates the direction of a metabolite’s fold difference: red indicates metabolites with a higher scaled abundance in Pro+RB (p < 0.05), blue indicates lower abundance in Pro+RB (p < 0.05), pink indicates trending higher in Pro+RB (0.05 < p < 0.10), and light blue indicates trending lower in Pro+RB (0.05 < p < 0.10). Black nodes indicate metabolites with fold differences that were not significantly altered between treatments. The pathway enrichment score is the number in the circle for each pathway.
Paper: Rice Bran and Probiotics Alter the Porcine Large Intestine and Serum Metabolomes for Protection against Human Rotavirus Diarrhea. Nora Jean Nealon, et al. Front Microbiol. 2017;8:653. PMC5399067, F6
Pathway figure: Cytoscape network analysis of select amino acid/peptide pathways in the serum when comparing Probiotic + Rice Bran and Probiotic
